Candidate Homo sapiens genes, from OCR of the figure and alias matching: BAMBI, SMAD4, RAE1, IFNG, SMAD6, SMAD7, RBX1, SKP1, LTBP1, SMAD2, SMAD3, E2F4, TGFBR1, RHOA, FST, NODAL, NLK, NOTUM, APC, SOST, CUL1, DAAM1, ROCK2, INVS

Caption: miR-135b upregulated in BLBC represses multiple genes. A) TGF-beta signaling pathway and B) WNT signaling pathway. The pathways listed and diagrams are those generated by Kyoto Encyclopedia of Genes and Genome 4 (KEGG), via the DAVID (Database for Annotation, Visualization, and Integrate Discovery). Blue rectangles represent genes targeted by miR-135b; green rectangles represent genes that are not targeted by miR135b.
Paper: miRNA-135b Contributes to Triple Negative Breast Cancer Molecular Heterogeneity: Different Expression Profile in Basal-like Versus non-Basal-like Phenotypes. Paolo Uva, et al. Int J Med Sci. 2018;15(6):536-548. PMC5930454, F8
Pathway figure: miR-135b upregulated in BLBC represses multiple genes
